Ortholog: cytosolic prostaglandin-E synthase
KEGG ortholog K15730
Symbol: PTGES3
EC: 5.3.99.3

## Reactions catalysed
  Prostaglandin H2 <=> Prostaglandin E2 (R02265)

## Pathways
  Arachidonic acid metabolism (map00590)
  Metabolic pathways (map01100)
  Chemical carcinogenesis - receptor activation (map05207)

## Functional classification
  Enzymes > 5. Isomerases > 5.3  Intramolecular oxidoreductases > 5.3.99  Other intramolecular oxidoreductases > 5.3.99.3  prostaglandin-E synthase

## Genes in model organisms
  Homo sapiens (human): PTGES3
  Mus musculus (house mouse): Ptges3-ps, Ptges3
  Drosophila melanogaster (fruit fly): p23
  Caenorhabditis elegans (nematode): daf-41
  Rattus norvegicus (rat): Ptges3, Ptges3l1
  Danio rerio (zebrafish): ptges3a, ptges3b

## Cross-references
  GO: 0050220

## References
  Johnson JL et al. Characterization of a novel 23-kilodalton protein of unactive progesterone receptor complexes. Mol Cell Biol 14:1956-63 (1994) PMID:8114727
  Tanioka T et al. Molecular identification of cytosolic prostaglandin E2 synthase that is functionally coupled with cyclooxygenase-1 in immediate prostaglandin E2 biosynthesis. J Biol Chem 275:32775-82 (2000) doi:10.1074/jbc.M003504200
